# Transferred to
EC 3.1.4.27
